SLC25A32 (Homo sapiens): relations recorded in Comparative Toxicogenomics Database
Gene-to-gene relations here were derived automatically, often by joining two papers through a shared chemical. They need not mean that one gene acts on the other.

SLC25A32 has its expression controlled by AGT.
SLC25A32 is affected by 17beta-estradiol [PMID 23019147, 31614463, 32145629]; 2,3,7,8-tetrachlorodibenzodioxine [PMID 21570461, 22298810]; Delta(9)-tetrahydrocannabinol [PMID 29691375]; Resveratrol [PMID 23557933]; acrolein [PMID 32699268]; aflatoxin B1 [PMID 27153756]; all-trans-retinoic acid [PMID 33167477]; alpha-pinene [PMID 32699268]; benzo[a]pyrene diol epoxide I [PMID 19150397]; cadmium dichloride [PMID 26472689]; cisplatin [PMID 27392435]; cyclosporin A [PMID 20106945, 25562108]; dexamethasone [PMID 25047013]; doxorubicin [PMID 29803840]; ethyl methanesulfonate [PMID 23649840]; methyl methanesulfonate [PMID 23649840]; ozone [PMID 32699268]; paracetamol [PMID 25704631]; sunitinib [PMID 31533062]; valproic acid [PMID 15901671, 23179753, 25979313, 29154799]; valsartan [PMID 19225232]; volatile organic compound [PMID 32699268].